MNXR168856: long-chain fatty acid omega-monooxygenase

Reaction: 18-hydroxyoctadecanoate + oxidized [NADPH--hemoprotein reductase] + H2O = reduced [NADPH--hemoprotein reductase] + octadecanoate + O2
Not balanced or not checked.
Compounds:
- 18-hydroxyoctadecanoate (MNXM101500; chebi:86046), C18H35O3, charge -1, SMILES O=C([O-])CCCCCCCCCCCCCCCCCO
- oxidized [NADPH--hemoprotein reductase] (MNXM1090406; rheaG:11965)
- H2O (WATER; mnx:WATER), H2O, charge 0, SMILES [H]O[H]
- reduced [NADPH--hemoprotein reductase] (MNXM1090405; rheaG:11964)
- octadecanoate (MNXM236; chebi:25629), C18H35O2, charge -1, SMILES CCCCCCCCCCCCCCCCCC(=O)[O-]
- O2 (MNXM735438; chebi:15379), O2, charge 0, SMILES O=O
EC numbers: 1.14.14.80 (long-chain fatty acid omega-monooxygenase)

The same reaction in each source database:
- Rhea 46356: octadecanoate + reduced [NADPH--hemoprotein reductase] + O2 = 18-hydroxyoctadecanoate + oxidized [NADPH--hemoprotein reductase] + H2O + H(+)
